TP53COR1 (Homo sapiens): relations recorded in Comparative Toxicogenomics Database

TP53COR1 is affected by Arsenic [PMID 26772154].